Monoterpenoid biosynthesis (KEGG pathway)

61 reactions in ModelSEED biochemistry, ordered through shared intermediates.

1. NADP + L-Menthol <=> NADPH + H+ + l-Menthone
  (-)-menthol:NADP+ oxidoreductase, rxn01566; EC 1.1.1.207; dG'0 2.2 +/- 0.4 kcal/mol (eQuilibrator)
2. l-Menthone => 2 H+ + Pulegone
  (-)-menthone:NADP+ oxidoreductase, rxn04281; EC 1.3.1.81
3. NADPH + O2 + H+ + Pulegone => 2 H2O + NADP + (+)-Menthofuran
  (+)-pulegone,NADPH:oxygen oxidoreductase (9-hydroxylating), rxn14129; EC 1.14.13.104
4. NADP + (+)-Neomenthol <=> NADPH + H+ + l-Menthone
  (+)-neomenthol:NADP+ oxidoreductase, rxn01850; EC 1.1.1.208; dG'0 2.2 +/- 0.4 kcal/mol (eQuilibrator)
5. NADPH + O2 + H+ + l-Menthone => H2O + NADP + Mentholactone
  (-)-menthone,NADPH:oxygen oxidoreductase, rxn13988; EC 1.14.13.105
6. H2O + Geranyldiphosphate <=> PPi + Fenchyl alcohol
  geranyl-diphosphate diphosphate-lyase [cyclizing, (-)-endo-fenchol-forming], rxn01467; EC 4.2.3.10
7. H2O + Geranyldiphosphate => PPi + Sabinene hydrate
  Geranyl-diphosphate diphosphate-lyase (cyclizing, sabinene-hydrate-forming), rxn01468; EC 4.2.3.11
8. Geranyldiphosphate => (+)-Bornyl-diphosphate
  (+)-Bornyl-diphosphate lyase (decyclizing), rxn01469; EC 5.5.1.22, 5.5.1.8
9. Geranyldiphosphate => PPi + Myrcene
  geranyldiphosphate diphosphate-lyase (myrcene-forming), rxn01471; EC 4.2.3.15
10. (+)-Linalool <=> H2O + Myrcene
  linalool hydro-lyase (myrcene-forming), rxn16548; EC 4.2.1.127; dG'0 2.2 +/- 0.4 kcal/mol (eQuilibrator)
11. Geranyldiphosphate => PPi + Limonene
  geranyl-diphosphate diphosphate-lyase [cyclizing; (4S)-limonene-forming], rxn01473; EC 4.2.3.16
12. NADPH + O2 + H+ + Limonene => H2O + NADP + (-)-trans-Carveol
  (-)-Limonene,NADPH:oxygen oxidoreductase (6-hydroxylating), rxn01786; EC 1.14.13.48
13. NADP + (-)-trans-Carveol <=> NADPH + H+ + Carvol
  (-)-trans-Carveol:NADP+ oxidoreductase, rxn02234; EC 1.1.1.243; dG'0 2.2 +/- 0.4 kcal/mol (eQuilibrator)
14. NAD + (+)-trans-Carveol <=> NADH + H+ + Carvol
  (+)-trans-carveol: NAD+ oxidoreductase, rxn04134; EC 1.1.1.275; dG'0 2.2 +/- 0.4 kcal/mol (eQuilibrator)
15. NADPH + O2 + H+ + Limonene => H2O + NADP + (-)-trans-Isopiperitenol
  (-)-limonene,NADPH:oxygen oxidoreductase (3-hydroxylating), rxn01787; EC 1.14.13.47
16. NAD + (-)-trans-Isopiperitenol <=> NADH + H+ + Isopiperitenone
  (-)-trans-isopiperitenol:NAD+ oxidoreductase, rxn02336; EC 1.1.1.223; dG'0 2.2 +/- 0.4 kcal/mol (eQuilibrator)
17. NADPH + H+ + Isopiperitenone <=> NADP + (+)-cis-Isopulegone
  (+)-cis-isopulegone:NADP+ oxidoreductase, rxn14271; EC 1.3.1.82; dG'0 1.3 +/- 0.7 kcal/mol (eQuilibrator)
18. (+)-cis-Isopulegone => Pulegone
  (+)-cis-Isopulegone isomerase, rxn04280; dG'0 -14.0 +/- 0.7 kcal/mol (eQuilibrator)
19. NADPH + H+ + Pulegone <=> NADP + l-Menthone
  (-)-menthone:NADP+ oxidoreductase, rxn39715; dG'0 -1.4 +/- 0.7 kcal/mol (eQuilibrator)
20. NADPH + O2 + H+ + Limonene => H2O + NADP + Perillyl alcohol
  (-)-Limonene,NADPH:oxygen oxidoreductase (7-hydroxylating), rxn01788; EC 1.14.13.49
21. NAD + 6-endo-Hydroxycineole <=> NADH + H+ + 6-Oxocineole
  6-endo-hydroxycineole:NAD+ 6-oxidoreductase, rxn02147; EC 1.1.1.241
22. NADPH + O2 + H+ + 6-Oxocineole => H2O + NADP + 1,6,6-Trimethyl-2,7-dioxabicyclo[3.2.2]nonan-3-one
  6-Oxocineole,NADPH:oxygen oxidoreductase, rxn02148; EC 1.14.13.51
23. 1,6,6-Trimethyl-2,7-dioxabicyclo[3.2.2]nonan-3-one => 4,5-Dihydro-5,5-dimethyl-4-(3-oxobutyl)furan-2(3H)-one
  R04578, rxn11611
24. S-Adenosyl-L-methionine + Loganate <=> S-Adenosyl-homocysteine + Loganin
  S-Adenosyl-L-methionine:loganate 11-O-methyltransferase, rxn02535; EC 2.1.1.50
25. NADPH + O2 + H+ + Loganin => 2 H2O + NADP + Secologanin
  loganin:oxygen oxidoreductase (ring cleaving), rxn02536; EC 1.3.3.9
26. NADPH + O2 + H+ + Deoxyloganin => H2O + NADP + Loganin
  7-deoxyloganin,NADPH:oxygen oxidoreductase (7a-hydroxylating), rxn02537; EC 1.14.13.74
27. Iridodial => Iridotrial
  R05089, rxn03449
28. Iridotrial => Deoxyloganin
  R05090, rxn03450
29. Geranyldiphosphate => PPi + alpha-Pinene
  geranyl-diphosphate diphosphate-lyase [cyclizing, (-)-alpha-pinene-forming], rxn04018; EC 4.2.3.119
30. Geranyldiphosphate => PPi + beta-Pinene
  geranyl-diphosphate diphosphate-lyase [cyclizing, (-)-beta-pinene-forming], rxn04019; EC 4.2.3.120
31. NADPH + O2 + H+ + 7-Deoxyloganate => H2O + NADP + Loganate
  7-deoxyloganate,NADPH:oxygen oxidoreductase (7a-hydroxylating), rxn04065; EC 1.14.13.74
32. NADPH + O2 + H+ + Loganate => 2 H2O + NADP + Secologanate
  loganate:oxygen oxidoreductase (ring cleaving), rxn04066; EC 1.3.3.9
33. S-Adenosyl-L-methionine + Secologanate <=> S-Adenosyl-homocysteine + Secologanin
  S-adenosyl-L-methionine:secologanate 11-O-methyltransferase, rxn04067; EC 2.1.1.50
34. Loganate => H2O + 10-Deoxygeniposidic acid
  rxn04127, rxn04127; dG'0 -14.5 +/- 0.7 kcal/mol (eQuilibrator)
35. 10-Deoxygeniposidic acid => Geniposidic acid
  R05899, rxn04128
36. Geniposidic acid <=> Asperuloside
  R05900, rxn04129
37. NADPH + O2 + H+ + (+)-Limonene => H2O + NADP + (+)-trans-Carveol
  (R)-limonene,NADPH: oxygen oxidoreductase (6-hydroxylating), rxn04135; EC 1.14.13.80, 1.14.14.53
38. NAD + (+)-trans-Carveol <=> NADH + H+ + (+)-(S)-Carvone
  (+)-trans-carveol: NAD+ oxidoreductase, rxn39608; EC 1.1.1.275; dG'0 2.2 +/- 0.4 kcal/mol (eQuilibrator)
39. Geranyldiphosphate => PPi + (+)-Limonene
  geranyldiphosphate diphosphate lyase [(+)-(R)-limonene-forming], rxn04136; EC 4.2.3.20
40. (+)-Isomenthone => 2 H+ + Pulegone
  (+)-Pulegone reductase, rxn04282; EC 1.3.1.81
41. NADPH + H+ + Pulegone <=> NADP + (+)-Isomenthone
  (+)-Pulegone reductase, rxn39716; EC 1.3.1.81; dG'0 -1.4 +/- 0.7 kcal/mol (eQuilibrator)
42. (L)-alpha-Terpineol => Geranyldiphosphate
  R06421, rxn04283; EC 4.2.3.-
43. H2O + Geranyldiphosphate => PPi + (+)-Linalool
  geranyl-diphosphate diphosphate-lyase [(3S)-linalool-forming], rxn07447; EC 4.2.3.-, 4.2.3.25
44. NADH + O2 + H+ + (+)-Linalool => H2O + NAD + (E)-3,7-Dimethylocta-1,6-diene-3,8-diol
  (+)-linalool,NADH:oxygen oxidoreductase (8-hydroxylating), rxn16760; EC 1.14.13.151
45. NADH + O2 + H+ + (E)-3,7-Dimethylocta-1,6-diene-3,8-diol => 2 H2O + NAD + (6E)-8-Oxolinalool
  8-hydroxylinalool,NADH:oxygen 8-oxidoreductase, rxn16762; EC 1.14.13.-, 1.14.13.151
46. (L)-alpha-Terpineol <=> 1,8-Cineol
  R06422, rxn04284; EC 4.2.3.-
47. 1,8-Cineol <=> 6-endo-Hydroxycineole
  R08784, rxn15787
48. H2O + Geranyldiphosphate => PPi + Linalool
  geranyl-diphosphate diphosphate-lyase [(3R)-linalool-forming], rxn07448; EC 4.2.3.26
49. H2O + Geranyldiphosphate => PPi + Geraniol
  geranyl-diphosphate diphosphohydrolase, rxn12058; EC 3.1.7.11, 3.1.7.3
50. O2 + Geraniol + Reduced flavoprotein <=> H2O + Oxidized flavoprotein + 8-Hydroxygeraniol
  geraniol,reduced-flavoprotein:oxygen oxidoreductase (8-hydroxylating), rxn14390; EC 1.14.13.152
51. 2 NADP + 8-Hydroxygeraniol <=> 2 NADPH + 2 H+ + 8-Oxogeranial
  (6E)-8-hydroxygeraniol:NADP+ oxidoreductase, rxn14222; EC 1.1.1.324; dG'0 13.8 +/- 0.6 kcal/mol (eQuilibrator)
52. 2 H+ + 8-Oxogeranial => Iridodial
  R02008, rxn15295
53. Geranyldiphosphate <=> PPi + Camphene
  geranyl-diphosphate diphosphate-lyase (cyclizing, Comphene-forming), rxn14337; EC 4.2.3.-
54. Iridotrial => 7-Deoxyloganate
  R08786, rxn15788
55. Geraniol <=> (+)-Linalool
  geraniol hydroxymutase, rxn16554; EC 5.4.4.4; dG'0 -0.8 +/- 0.6 kcal/mol (eQuilibrator)
56. NADH + O2 + H+ + (-)-Linalool => H2O + NAD + (E)-3,7-Dimethylocta-1,6-diene-3,8-diol
  (-)-linalool,NADH:oxygen oxidoreductase (8-hydroxylating), rxn16761; EC 1.14.13.151
57. NAD + (-)-trans-Isopiperitenol <=> NADH + H+ + (-)-Isopiperitenone
  (-)-trans-isopiperitenol:NAD+ oxidoreductase, rxn19950; EC 1.1.1.223; dG'0 2.2 +/- 0.4 kcal/mol (eQuilibrator)
58. NADPH + H+ + (-)-Isopiperitenone <=> NADP + (+)-cis-Isopulegone
  (+)-cis-isopulegone:NADP+ oxidoreductase, rxn39714; EC 1.3.1.82; dG'0 1.3 +/- 0.7 kcal/mol (eQuilibrator)
59. H2O + Geranyldiphosphate => PPi + (L)-alpha-Terpineol
  (-)-alpha-terpineol synthase, rxn20209; EC 4.2.3.111
60. H2O + Geranyldiphosphate => PPi + (-)-Linalool
  geranyl-diphosphate diphosphate-lyase [(3R)-linalool-forming], rxn39845; EC 4.2.3.26
61. NADPH + O2 + H+ + 1,8-Cineol => H2O + NADP + 6-endo-Hydroxycineole
  1,8-cineole,NADPH:oxygen oxidoreductase (2-endo-hydroxylating), rxn39921; EC 1.14.13.156